Schematic model of GPCR-mediated gene expression in neurons
Neuromodulatory Effect of Gαs- or Gαq-Coupled G-Protein-Coupled Receptor on NMDA Receptor Selectively Activates the NMDA Receptor/Ca2+/Calcineurin/cAMP Response Element-Binding Protein-Regulated Transcriptional Coactivator 1 Pathway to Effectively Induce Brain-Derived Neurotrophic Factor Expression in Neurons. Mamoru Fukuchi, et al. J Neurosci. 2015 Apr 8;35(14):5606-5624. PMC6605314, F10

A schematic model of GPCR-mediated gene expression in neurons. The expression of Bdnf and other CN-dependent genes under the activation of GPCR was induced through the Ca2+/CN/CRTC1/CREB pathway. The direct activation of NMDAR by an excitatory input activated the expression of Bdnf via multiple Ca2+signaling pathways, including CN, CaMK, and MAPK. Once the activation of GPCR was induced simultaneously with excitatory neurotransmission, the expression of Bdnf and other CN-dependent genes in particular were upregulated synergistically by the CN pathway. Therefore, coincident NMDAR activation by a glutamatergic input and GPCR activation by neuromodulators into neurons efficiently induced CN-dependent gene expression.

Text mining of the figure suggests these Mus musculus genes: ac, gs, Gs, Crtc1, Bdnf, Dusp5, Arc, Egr2
